MNXR189445: Cyclohexanone:(acceptor) 2-oxidoreductase

Reaction: AH2 + cyclohex-2-enone = A + cyclohexanone
Not balanced or not checked.
EC numbers: 1.3.99.14 (cyclohexanone dehydrogenase)

The same reaction in each source database:
- ModelSEED rxn06137 (Cyclohexanone:(acceptor) 2-oxidoreductase; R02234): Cyclohexanone + A = Cyclohex-2-enone + AH2
